A KEGG BRITE hierarchy (part 15 of 34)

## 2. Transferase reactions
    2.1.1.79
      R03411 S-Adenosyl-L-methionine + Phospholipid olefinic fatty acid  S-Adenosyl-L-homocysteine + Phospholipid cyclopropane fatty acid
    2.1.1.80
      R02623 S-Adenosyl-L-methionine + Protein glutamate  S-Adenosyl-L-homocysteine + Protein glutamate methyl ester
    2.1.1.82
      R05323 S-Adenosyl-L-methionine + 3-O-Methylquercetin  S-Adenosyl-L-homocysteine + 3,7-Di-O-methylquercetin
    2.1.1.83
      R03456 S-Adenosyl-L-methionine + 3,7-Di-O-methylquercetin  S-Adenosyl-L-homocysteine + 3,7,4'-Tri-O-methylquercetin
    2.1.1.84
      R04505 S-Adenosyl-L-methionine + Tomentin  S-Adenosyl-L-homocysteine + Chrysosplenol D + H+
    2.1.1.85
      R02627 S-Adenosyl-L-methionine + Protein histidine  S-Adenosyl-L-homocysteine + Protein N(tau)-methyl-L-histidine
    2.1.1.87
      R02862 S-Adenosyl-L-methionine + Pyridine  S-Adenosyl-L-homocysteine + N-Methylpyridinium
    2.1.1.88
      R04398 S-Adenosyl-L-methionine + Gossypetin  S-Adenosyl-L-homocysteine + Corniculatusin
    2.1.1.89
      R04077 S-Adenosyl-L-methionine + Isocorypalmine  S-Adenosyl-L-homocysteine + Tetrahydropalmatine
    2.1.1.90
      R04384 Methanol + Co(I) corrinoid protein  Methyl-Co(III) corrinoid protein + H2O
      R09098 Methanol + Coenzyme M  2-(Methylthio)ethanesulfonate + H2O
    2.1.1.91
      R04169 S-Adenosyl-L-methionine + (E)-2-Methylpropanal oxime  S-Adenosyl-L-homocysteine + 2-Methylpropanal O-methyloxime
    2.1.1.94
      R05885 16-Hydroxytabersonine + S-Adenosyl-L-methionine  16-Methoxytabersonine + S-Adenosyl-L-homocysteine + H+
      R03229 S-Adenosyl-L-methionine + 11-O-Demethyl-17-O-deacetylvindoline  S-Adenosyl-L-homocysteine + Deacetylvindoline
    2.1.1.95
      R07236 S-Adenosyl-L-methionine + gamma-Tocopherol  S-Adenosyl-L-homocysteine + alpha-Tocopherol
      R07504 delta-Tocopherol + S-Adenosyl-L-methionine  beta-Tocopherol + S-Adenosyl-L-homocysteine
      R10491 S-Adenosyl-L-methionine + gamma-Tocotrienol  S-Adenosyl-L-homocysteine + alpha-Tocotrienol
      R10492 S-Adenosyl-L-methionine + delta-Tocotrienol  S-Adenosyl-L-homocysteine + beta-Tocotrienol
    2.1.1.96
      R02572 S-Adenosyl-L-methionine + Dimethyl sulfide  S-Adenosyl-L-homocysteine + Trimethylsulfonium
      R09370 S-Adenosyl-L-methionine + Dimethyl selenide  S-Adenosyl-L-homocysteine + Trimethylselenonium
    2.1.1.97
      R02667 S-Adenosyl-L-methionine + 3-Hydroxyanthranilate  S-Adenosyl-L-homocysteine + 3-Hydroxy-4-methylanthranilate
    2.1.1.98
      R04481 S-Adenosyl-L-methionine + Peptide 2-(3-carboxy-3-aminopropyl)-L-histidine  S-Adenosyl-L-homocysteine + Peptide 2-[3-carboxy-3-(methylammonio)propyl]-L-histidine
      R08468 S-Adenosyl-L-methionine + Peptide 2-[3-carboxy-3-(methylammonio)propyl]-L-histidine  S-Adenosyl-L-homocysteine + Peptide 2-[3-carboxy-3-(dimethylammonio)propyl]-L-histidine
      R08469 S-Adenosyl-L-methionine + Peptide 2-[3-carboxy-3-(dimethylammonio)propyl]-L-histidine  S-Adenosyl-L-homocysteine + Peptide diphthine
      R10306 3 S-Adenosyl-L-methionine + Peptide 2-(3-carboxy-3-aminopropyl)-L-histidine  3 S-Adenosyl-L-homocysteine + Peptide diphthine
    2.1.1.99
      R04013 S-Adenosyl-L-methionine + 16-Methoxy-2,3-dihydro-3-hydroxytabersonine  S-Adenosyl-L-homocysteine + Desacetoxyvindoline
    2.1.1.100
      R04496 S-Adenosyl-L-methionine + Protein C-terminal S-farnesyl-L-cysteine  S-Adenosyl-L-homocysteine + Protein C-terminal S-farnesyl-L-cysteine methyl ester
    2.1.1.101
      R02858 S-Adenosyl-L-methionine + Macrocin  S-Adenosyl-L-homocysteine + Tylosin
    2.1.1.102
      R02859 S-Adenosyl-L-methionine + Demethylmacrocin  S-Adenosyl-L-homocysteine + Macrocin
    2.1.1.103
      R02037 S-Adenosyl-L-methionine + Ethanolamine phosphate  S-Adenosyl-L-homocysteine + N-Methylethanolamine phosphate
      R06868 S-Adenosyl-L-methionine + N-Methylethanolamine phosphate  S-Adenosyl-L-homocysteine + Phosphodimethylethanolamine
      R06869 S-Adenosyl-L-methionine + Phosphodimethylethanolamine  S-Adenosyl-L-homocysteine + Choline phosphate
    2.1.1.104
      R01942 S-Adenosyl-L-methionine + Caffeoyl-CoA  S-Adenosyl-L-homocysteine + Feruloyl-CoA
      R06578 5-Hydroxyferuloyl-CoA + S-Adenosyl-L-methionine  Sinapoyl-CoA + S-Adenosyl-L-homocysteine
    2.1.1.105
      R04421 S-Adenosyl-L-methionine + N-Benzoyl-4-hydroxyanthranilate  S-Adenosyl-L-homocysteine + N-Benzoyl-4-methoxyanthranilate
    2.1.1.106
      R08547 S-Adenosyl-L-methionine + L-Tryptophan  S-Adenosyl-L-homocysteine + L-2-Methyltryptophan
      R13182 S-Adenosyl-L-methionine + Cob(I)alamin  S-Adenosyl-L-homocysteine + Methylcobalamin
      R13409 Methylcobalamin + L-Tryptophan  Cob(I)alamin + L-2-Methyltryptophan
    2.1.1.107
      R03194 2 S-Adenosyl-L-methionine + Uroporphyrinogen III  2 S-Adenosyl-L-homocysteine + Precorrin 2
      R07237 S-Adenosyl-L-methionine + Uroporphyrinogen III  S-Adenosyl-L-homocysteine + Precorrin 1
      R07238 S-Adenosyl-L-methionine + Precorrin 1  S-Adenosyl-L-homocysteine + Precorrin 2
      R03950 2 S-Adenosyl-L-methionine + Uroporphyrin III  2 S-Adenosyl-L-homocysteine + Sirohydrochlorin
    2.1.1.108
      R03934 S-Adenosyl-L-methionine + 6-Hydroxymellein  S-Adenosyl-L-homocysteine + 6-Methoxymellein
    2.1.1.109
      R03112 S-Adenosyl-L-methionine + 6-Demethylsterigmatocystin  S-Adenosyl-L-homocysteine + Sterigmatocystin
      R10403 S-Adenosyl-L-methionine + Dihydrodemethylsterigmatocystin  S-Adenosyl-L-homocysteine + Dihydrosterigmatocystin
    2.1.1.110
      R03111 S-Adenosyl-L-methionine + Sterigmatocystin  S-Adenosyl-L-homocysteine + O-Methylsterigmatocystin
      R10307 S-Adenosyl-L-methionine + Dihydrosterigmatocystin  S-Adenosyl-L-homocysteine + Dihydro-O-methylsterigmatocystin
    2.1.1.111
      R00984 S-Adenosyl-L-methionine + Anthranilate  S-Adenosyl-L-homocysteine + N-Methylanthranilate
    2.1.1.112
      R04332 S-Adenosyl-L-methionine + Glucuronoxylan D-glucuronate  S-Adenosyl-L-homocysteine + Glucuronoxylan 4-O-methyl-D-glucuronate
    2.1.1.113
      R03003 S-Adenosyl-L-methionine + DNA cytosine  S-Adenosyl-L-homocysteine + DNA N4-methylcytosine
    2.1.1.114
      R08771 3,4-Dihydroxy-5-polyprenylbenzoate + S-Adenosyl-L-methionine  3-Methoxy-4-hydroxy-5-polyprenylbenzoate + S-Adenosyl-L-homocysteine
      R04711 S-Adenosyl-L-methionine + 3-Hexaprenyl-4,5-dihydroxybenzoate  S-Adenosyl-L-homocysteine + 3-Hexaprenyl-4-hydroxy-5-methoxybenzoate + H+
    2.1.1.115
      R04713 S-Adenosyl-L-methionine + (R,S)-Tetrahydrobenzylisoquinoline  S-Adenosyl-L-homocysteine + N-Methyl-(R,S)-tetrahydrobenzylisoquinoline + H+
      R04692 S-Adenosyl-L-methionine + (S)-Coclaurine  S-Adenosyl-L-homocysteine + (S)-N-Methylcoclaurine + H+
      R05211 S-Adenosyl-L-methionine + (S)-Norreticuline  S-Adenosyl-L-homocysteine + (S)-Reticuline
      R05216 S-Adenosyl-L-methionine + (R)-Norreticuline  S-Adenosyl-L-homocysteine + (R)-Reticuline
      R08794 S-Adenosyl-L-methionine + (S)-6-O-Methylnorlaudanosoline  S-Adenosyl-L-homocysteine + 3'-Hydroxy-N-methyl-(S)-coclaurine
    2.1.1.116
      R03832 S-Adenosyl-L-methionine + 3'-Hydroxy-N-methyl-(S)-coclaurine  S-Adenosyl-L-homocysteine + (S)-Reticuline + H+
      R05212 S-Adenosyl-L-methionine + (S)-6-O-Methylnorlaudanosoline  S-Adenosyl-L-homocysteine + (S)-Norreticuline
    2.1.1.117
      R03835 S-Adenosyl-L-methionine + (S)-Scoulerine  S-Adenosyl-L-homocysteine + Isocorypalmine
    2.1.1.118
      R03721 S-Adenosyl-L-methionine + Columbamine  S-Adenosyl-L-homocysteine + Palmatine
    2.1.1.119
      R04707 S-Adenosyl-L-methionine + 10-Hydroxydihydrosanguinarine  S-Adenosyl-L-homocysteine + Dihydrochelirubine + H+
    2.1.1.120
      R04705 S-Adenosyl-L-methionine + 12-Hydroxydihydrochelirubine  S-Adenosyl-L-homocysteine + Dihydromacarpine + H+
    2.1.1.121
      R04714 S-Adenosyl-L-methionine + 6-O-Methylnorlaudanosoline  S-Adenosyl-L-homocysteine + Nororientaline + H+
      R05213 S-Adenosyl-L-methionine + (S)-6-O-Methylnorlaudanosoline  S-Adenosyl-L-homocysteine + (S)-Nororientaline
    2.1.1.122
      R04716 S-Adenosyl-L-methionine + (S)-Tetrahydroprotoberberine  S-Adenosyl-L-homocysteine + (S)-cis-N-Methyl-7,8,13,14-tetrahydroprotoberberine
      R04691 Stylopine + S-Adenosyl-L-methionine  (S)-cis-N-Methylstylopine + S-Adenosyl-L-homocysteine
      R08789 S-Adenosyl-L-methionine + (S)-Canadine  S-Adenosyl-L-homocysteine + (S)-cis-N-Methylcanadine
    2.1.1.123
      R04717 S-Adenosyl-L-methionine + [Cytochrome c] methionine  S-Adenosyl-L-homocysteine + [Cytochrome c] S-methylmethionine
    2.1.1.127
      R05179 3 S-Adenosyl-L-methionine + [Ribulose-1,5-bisphosphate carboxylase]-L-lysine + H+  3 S-Adenosyl-L-homocysteine + [Ribulose-1,5-bisphosphate carboxylase]-N6,N6,N6-trimethyl-L-lysine
    2.1.1.128
      R05162 S-Adenosyl-L-methionine + (R,S)-Norcoclaurine  S-Adenosyl-L-homocysteine + (R,S)-Coclaurine
      R04715 S-Adenosyl-L-methionine + Tetrahydropapaveroline  S-Adenosyl-L-homocysteine + 6-O-Methylnorlaudanosoline + H+
      R05123 S-Adenosyl-L-methionine + (S)-Norcoclaurine  S-Adenosyl-L-homocysteine + (S)-Coclaurine
      R05214 S-Adenosyl-L-methionine + (S)-Norlaudanosoline  S-Adenosyl-L-homocysteine + (S)-6-O-Methylnorlaudanosoline
    2.1.1.129
      R01190 S-Adenosyl-L-methionine + myo-Inositol  S-Adenosyl-L-homocysteine + 4-O-Methyl-myo-inositol
    2.1.1.130
      R03948 S-Adenosyl-L-methionine + Precorrin 2  S-Adenosyl-L-homocysteine + Precorrin 3A + H+
    2.1.1.131
      R05180 S-Adenosyl-L-methionine + Precorrin 3B  S-Adenosyl-L-homocysteine + Precorrin 4
      R05809 Cobalt-precorrin 3 + S-Adenosyl-L-methionine  Cobalt-precorrin 4 + S-Adenosyl-L-homocysteine
    2.1.1.132
      R05149 2 S-Adenosyl-L-methionine + Precorrin 6Y  2 S-Adenosyl-L-homocysteine + Precorrin 8X + CO2
    2.1.1.133
      R05181 S-Adenosyl-L-methionine + Precorrin 4  S-Adenosyl-L-homocysteine + Precorrin 5
    2.1.1.136
      R05754 S-Adenosyl-L-methionine + 2,4,6-Trichlorophenol  S-Adenosyl-L-homocysteine + 2,4.6-Trichloroanisole
    2.1.1.137
      R12917 S-Adenosyl-L-methionine + Arsenic triglutathione + Thioredoxin + 2 H2O  S-Adenosyl-L-homocysteine + Methanearsonous acid + 3 Glutathione + Thioredoxin disulfide
      R12918 2 S-Adenosyl-L-methionine + Arsenic triglutathione + 2 Thioredoxin + H2O  2 S-Adenosyl-L-homocysteine + Dimethylarsinous acid + 3 Glutathione + 2 Thioredoxin disulfide
      R12919 3 S-Adenosyl-L-methionine + Arsenic triglutathione + 3 Thioredoxin  3 S-Adenosyl-L-homocysteine + Trimethylarsane + 3 Glutathione + 3 Thioredoxin disulfide
    2.1.1.139
      R05757 S-Adenosyl-L-methionine + 3'-Demethylstaurosporine  S-Adenosyl-L-homocysteine + Staurosporine
    2.1.1.140
      R04692 S-Adenosyl-L-methionine + (S)-Coclaurine  S-Adenosyl-L-homocysteine + (S)-N-Methylcoclaurine + H+
    2.1.1.141
      R05759 S-Adenosyl-L-methionine + (-)-Jasmonic acid  S-Adenosyl-L-homocysteine + Methyl jasmonate
    2.1.1.142
      R12458 S-Adenosyl-L-methionine + Cycloartenol  S-Adenosyl-L-homocysteine + Cyclolaudenol
    2.1.1.143
      R05776 S-Adenosyl-L-methionine + 24-Methylenelophenol  S-Adenosyl-L-homocysteine + 24-Ethylidenelophenol
    2.1.1.144
      R05763 S-Adenosyl-L-methionine + trans-Aconitate  S-Adenosyl-L-homocysteine + (E)-3-(Methoxycarbonyl)pent-2-enedioate
    2.1.1.145
      R05764 S-Adenosyl-L-methionine + trans-Aconitate  S-Adenosyl-L-homocysteine + (E)-2-(Methoxycarbonylmethyl)butenedioate
    2.1.1.146
      R07240 S-Adenosyl-L-methionine + Isoeugenol  S-Adenosyl-L-homocysteine + Methylisoeugenol
      R10250 Eugenol + S-Adenosyl-L-methionine  Methyleugenol + S-Adenosyl-L-homocysteine
      R10251 Chavicol + S-Adenosyl-L-methionine  Estragole + S-Adenosyl-L-homocysteine
    2.1.1.147
      R07241 S-Adenosyl-L-methionine + Palmatine + 2 NADPH  S-Adenosyl-L-homocysteine + Corydaline + 2 NADP+
    2.1.1.148
      R06613 5,10-Methylenetetrahydrofolate + dUMP + NADPH + H+  Tetrahydrofolate + dTMP + NADP+
    2.1.1.150
      R07375 S-Adenosyl-L-methionine + 7-Hydroxyisoflavone  S-Adenosyl-L-homocysteine + 7-Methoxyisoflavone
      R06794 Genistein + S-Adenosyl-L-methionine  Prunetin + S-Adenosyl-L-homocysteine
      R07724 Daidzein + S-Adenosyl-L-methionine  Isoformononetin + S-Adenosyl-L-homocysteine
    2.1.1.151
      R05808 Cobalt-sirohydrochlorin + S-Adenosyl-L-methionine  Cobalt-factor III + S-Adenosyl-L-homocysteine
    2.1.1.152
      R05219 Precorrin 6X + Acetate + S-Adenosyl-L-homocysteine  Precorrin 5 + S-Adenosyl-L-methionine + H2O
    2.1.1.153
      R06824 Vitexin 2''-O-beta-L-rhamnoside + S-Adenosyl-L-methionine  Isoswertisin 2''-rhamnoside + S-Adenosyl-L-homocysteine
    2.1.1.154
      R07242 S-Adenosyl-L-methionine + Isoliquiritigenin  S-Adenosyl-L-homocysteine + 2'-O-Methylisoliquiritigenin
    2.1.1.155
      R06807 Kaempferol + S-Adenosyl-L-methionine  Kaempferide + S-Adenosyl-L-homocysteine
    2.1.1.156
      R00367 S-Adenosyl-L-methionine + Glycine  S-Adenosyl-L-homocysteine + Sarcosine
      R07243 S-Adenosyl-L-methionine + Sarcosine  S-Adenosyl-L-homocysteine + N,N-Dimethylglycine
      R10060 2 S-Adenosyl-L-methionine + Glycine  2 S-Adenosyl-L-homocysteine + N,N-Dimethylglycine
    2.1.1.157
      R07243 S-Adenosyl-L-methionine + Sarcosine  S-Adenosyl-L-homocysteine + N,N-Dimethylglycine
      R07244 S-Adenosyl-L-methionine + N,N-Dimethylglycine  S-Adenosyl-L-homocysteine + Betaine
      R10061 2 S-Adenosyl-L-methionine + Sarcosine  2 S-Adenosyl-L-homocysteine + Betaine
    2.1.1.158
      R07917 S-Adenosyl-L-methionine + Xanthosine  S-Adenosyl-L-homocysteine + 7-Methylxanthosine
    2.1.1.159
      R07919 S-Adenosyl-L-methionine + 7-Methylxanthine  S-Adenosyl-L-homocysteine + Theobromine
    2.1.1.160
      R07919 S-Adenosyl-L-methionine + 7-Methylxanthine  S-Adenosyl-L-homocysteine + Theobromine
      R07920 S-Adenosyl-L-methionine + Theobromine  S-Adenosyl-L-homocysteine + Caffeine
      R07921 S-Adenosyl-L-methionine + 1,7-Dimethylxanthine  S-Adenosyl-L-homocysteine + Caffeine
    2.1.1.161
      R07244 S-Adenosyl-L-methionine + N,N-Dimethylglycine  S-Adenosyl-L-homocysteine + Betaine
    2.1.1.162
      R00367 S-Adenosyl-L-methionine + Glycine  S-Adenosyl-L-homocysteine + Sarcosine
      R07243 S-Adenosyl-L-methionine + Sarcosine  S-Adenosyl-L-homocysteine + N,N-Dimethylglycine
      R07244 S-Adenosyl-L-methionine + N,N-Dimethylglycine  S-Adenosyl-L-homocysteine + Betaine
      R10062 3 S-Adenosyl-L-methionine + Glycine  3 S-Adenosyl-L-homocysteine + Betaine
    2.1.1.163
      R09736 Demethylmenaquinol + S-Adenosyl-L-methionine  Menaquinol + S-Adenosyl-L-homocysteine
    2.1.1.164
      R09569 4'-O-Demethylrebeccamycin + S-Adenosyl-L-methionine  Rebeccamycin + S-Adenosyl-L-homocysteine
    2.1.1.165
      R09523 S-Adenosyl-L-methionine + Iodide + H+  S-Adenosyl-L-homocysteine + Methyl iodide
    2.1.1.169
      R09612 S-Adenosyl-L-methionine + Tricetin  S-Adenosyl-L-homocysteine + 3'-O-Methyltricetin
      R09613 S-Adenosyl-L-methionine + 3'-O-Methyltricetin  S-Adenosyl-L-homocysteine + Tricin
      R09678 S-Adenosyl-L-methionine + Tricin  S-Adenosyl-L-homocysteine + 3',4',5'-O-Trimethyltricetin
      R09679 3 S-Adenosyl-L-methionine + Tricetin  3 S-Adenosyl-L-homocysteine + 3',4',5'-O-Trimethyltricetin
    2.1.1.171
      R07234 S-Adenosyl-L-methionine + rRNA  S-Adenosyl-L-homocysteine + rRNA containing N2-methylguanine
    2.1.1.172
      R07234 S-Adenosyl-L-methionine + rRNA  S-Adenosyl-L-homocysteine + rRNA containing N2-methylguanine
    2.1.1.173
      R07234 S-Adenosyl-L-methionine + rRNA  S-Adenosyl-L-homocysteine + rRNA containing N2-methylguanine
    2.1.1.174
      R07234 S-Adenosyl-L-methionine + rRNA  S-Adenosyl-L-homocysteine + rRNA containing N2-methylguanine
    2.1.1.175
      R09611 2 S-Adenosyl-L-methionine + Tricetin  2 S-Adenosyl-L-homocysteine + Tricin
      R09612 S-Adenosyl-L-methionine + Tricetin  S-Adenosyl-L-homocysteine + 3'-O-Methyltricetin
      R09613 S-Adenosyl-L-methionine + 3'-O-Methyltricetin  S-Adenosyl-L-homocysteine + Tricin
    2.1.1.181
      R07232 S-Adenosyl-L-methionine + Adenine in rRNA  S-Adenosyl-L-homocysteine + rRNA containing N6-methyladenine
    2.1.1.182
      R10716 2 S-Adenosyl-L-methionine + Adenine in rRNA  2 S-Adenosyl-L-homocysteine + N6-Dimethyladenine in rRNA
    2.1.1.183
      R10716 2 S-Adenosyl-L-methionine + Adenine in rRNA  2 S-Adenosyl-L-homocysteine + N6-Dimethyladenine in rRNA
    2.1.1.184
      R10716 2 S-Adenosyl-L-methionine + Adenine in rRNA  2 S-Adenosyl-L-homocysteine + N6-Dimethyladenine in rRNA
    2.1.1.187
      R07233 S-Adenosyl-L-methionine + rRNA  S-Adenosyl-L-homocysteine + rRNA containing N1-methylguanine
    2.1.1.188
      R07233 S-Adenosyl-L-methionine + rRNA  S-Adenosyl-L-homocysteine + rRNA containing N1-methylguanine
    2.1.1.195
      R07773 Cobalt-precorrin 5B + S-Adenosyl-L-methionine  Cobalt-precorrin 6 + S-Adenosyl-L-homocysteine
    2.1.1.196
      R07774 Cobalt-dihydro-precorrin 6 + S-Adenosyl-L-methionine  Cobalt-precorrin 7 + S-Adenosyl-L-homocysteine + CO2
    2.1.1.197
      R09543 S-Adenosyl-L-methionine + Malonyl-[acyl-carrier protein]  S-Adenosyl-L-homocysteine + Malonyl-[acp] methyl ester
    2.1.1.201
      R09737 S-Adenosyl-L-methionine + 2-Methoxy-6-all-trans-polyprenyl-1,4-benzoquinol  S-Adenosyl-L-homocysteine + 5-Methoxy-2-methyl-3-(all-trans-polyprenyl)benzene-1,4-diol
    2.1.1.202
      R00595 S-Adenosyl-L-methionine + tRNA cytosine  S-Adenosyl-L-homocysteine + tRNA containing 5-methylcytosine
    2.1.1.203
      R00595 S-Adenosyl-L-methionine + tRNA cytosine  S-Adenosyl-L-homocysteine + tRNA containing 5-methylcytosine
    2.1.1.204
      R00595 S-Adenosyl-L-methionine + tRNA cytosine  S-Adenosyl-L-homocysteine + tRNA containing 5-methylcytosine
    2.1.1.210
      R07535 Demethylspheroidene + S-Adenosyl-L-methionine  Spheroidene + S-Adenosyl-L-homocysteine
      R07521 3,4-Dehydrorhodopin + S-Adenosyl-L-methionine  Anhydrorhodovibrin + S-Adenosyl-L-homocysteine
      R07524 Hydroxyspirilloxanthin + S-Adenosyl-L-methionine  Spirilloxanthin + S-Adenosyl-L-homocysteine
      R07527 1-Hydroxy-1,2-dihydrolycopene + S-Adenosyl-L-methionine  3,4-Dihydroanhydrorhodovibrin + S-Adenosyl-L-homocysteine
      R07529 3',4'-Dihydrorhodovibrin + S-Adenosyl-L-methionine  3,4,3',4'-Tetrahydrospirilloxanthin + S-Adenosyl-L-homocysteine
      R07533 Chloroxanthin + S-Adenosyl-L-methionine  3,4-Dihydrospheroidene + S-Adenosyl-L-homocysteine
      R12753 1'-Hydroxy-1',2'-dihydro-beta,psi-caroten-4'-one + S-Adenosyl-L-methionine  Thiothece-474 + S-Adenosyl-L-homocysteine
    2.1.1.212
      R07722 S-Adenosyl-L-methionine + 2,7,4'-Trihydroxyisoflavanone  S-Adenosyl-L-homocysteine + 2,7-Dihydroxy-4'-methoxyisoflavanone
    2.1.1.222
      R08769 2-Polyprenyl-6-hydroxyphenol + S-Adenosyl-L-methionine  2-Polyprenyl-6-methoxyphenol + S-Adenosyl-L-homocysteine
      R04988 2-Octaprenyl-6-hydroxyphenol + S-Adenosyl-L-methionine  2-Octaprenyl-6-methoxyphenol + S-Adenosyl-L-homocysteine
    2.1.1.228
      R00597 S-Adenosyl-L-methionine + tRNA guanine  S-Adenosyl-L-homocysteine + tRNA containing N1-methylguanine
    2.1.1.231
      R09792 S-Adenosyl-L-methionine + 4'-Hydroxyflavanone  S-Adenosyl-L-homocysteine + 4'-Methoxyflavanone
      R12213 Naringenin + S-Adenosyl-L-methionine  Isosakuranetin + S-Adenosyl-L-homocysteine
    2.1.1.232
      R09791 S-Adenosyl-L-methionine + Naringenin  S-Adenosyl-L-homocysteine + Sakuranetin
    2.1.1.234
      R06427 dTDP-3-amino-3,4,6-trideoxy-D-glucose + 2 S-Adenosyl-L-methionine  dTDP-D-desosamine + 2 S-Adenosyl-L-homocysteine
    2.1.1.235
      R06439 dTDP-3-amino-3,6-dideoxy-D-glucose + 2 S-Adenosyl-L-methionine  dTDP-D-mycaminose + 2 S-Adenosyl-L-homocysteine + 2 H+
    2.1.1.236
      R09821 dTDP-3-amino-3,6-dideoxy-alpha-D-galactopyranose + 2 S-Adenosyl-L-methionine  dTDP-3-dimethylamino-3,6-dideoxy-alpha-D-galactopyranose + 2 S-Adenosyl-L-homocysteine
    2.1.1.237
      R09823 Mycinamicin III + S-Adenosyl-L-methionine  Mycinamicin IV + S-Adenosyl-L-homocysteine
    2.1.1.238
      R09822 Mycinamicin VI + S-Adenosyl-L-methionine  Mycinamicin III + S-Adenosyl-L-homocysteine
    2.1.1.239
      R06456 L-Olivosyl-oleandolide + S-Adenosyl-L-methionine  L-Oleandrosyl-oleandolide + S-Adenosyl-L-homocysteine
    2.1.1.240
      R09870 S-Adenosyl-L-methionine + Resveratrol  S-Adenosyl-L-homocysteine + 3-Methoxy-4',5-dihydroxy-trans-stilbene
      R09871 S-Adenosyl-L-methionine + 3-Methoxy-4',5-dihydroxy-trans-stilbene  S-Adenosyl-L-homocysteine + Pterostilbene
      R09872 2 S-Adenosyl-L-methionine + Resveratrol  2 S-Adenosyl-L-homocysteine + Pterostilbene
    2.1.1.241
      R08973 S-Adenosyl-L-methionine + TRIBOA-glucoside  S-Adenosyl-L-homocysteine + DIMBOA-glucoside
    2.1.1.243
      R09939 S-Adenosyl-L-methionine + 5-Guanidino-2-oxopentanoate  S-Adenosyl-L-homocysteine + (3R)-5-Guanidino-3-methyl-2-oxopentanoate
    2.1.1.245
      R10385 Methyl-Co(III) corrinoid protein + Tetrahydrosarcinapterin  Co(I) corrinoid protein + 5-Methyl-H4SPT
    2.1.1.246
      R10000 Coenzyme M + Methyl-Co(III) corrinoid protein  2-(Methylthio)ethanesulfonate + Co(I) corrinoid protein
      R09098 Methanol + Coenzyme M  2-(Methylthio)ethanesulfonate + H2O
    2.1.1.247
      R10000 Coenzyme M + Methyl-Co(III) corrinoid protein  2-(Methylthio)ethanesulfonate + Co(I) corrinoid protein
      R09124 Trimethylamine + Coenzyme M  2-(Methylthio)ethanesulfonate + Dimethylamine
      R09998 Methylamine + Coenzyme M  Ammonia + 2-(Methylthio)ethanesulfonate
      R09999 Dimethylamine + Coenzyme M  2-(Methylthio)ethanesulfonate + Methylamine
    2.1.1.248
      R10014 Methylamine + Co(I) corrinoid protein  Ammonia + Methyl-Co(III) corrinoid protein
      R09998 Methylamine + Coenzyme M  Ammonia + 2-(Methylthio)ethanesulfonate
    2.1.1.249
      R10015 Dimethylamine + Co(I) corrinoid protein  Methylamine + Methyl-Co(III) corrinoid protein
      R09999 Dimethylamine + Coenzyme M  2-(Methylthio)ethanesulfonate + Methylamine
    2.1.1.250
      R10016 Trimethylamine + Co(I) corrinoid protein  Dimethylamine + Methyl-Co(III) corrinoid protein
      R09124 Trimethylamine + Coenzyme M  2-(Methylthio)ethanesulfonate + Dimethylamine
    2.1.1.251
      R09997 Methanethiol + Coenzyme M  2-(Methylthio)ethanesulfonate + Hydrogen sulfide
      R10000 Coenzyme M + Methyl-Co(III) corrinoid protein  2-(Methylthio)ethanesulfonate + Co(I) corrinoid protein
      R10001 Methanethiol + Co(I) corrinoid protein  Hydrogen sulfide + Methyl-Co(III) corrinoid protein
    2.1.1.252
      R10017 Tetramethylammonium + Co(I) corrinoid protein  Trimethylamine + Methyl-Co(III) corrinoid protein
    2.1.1.253
      R10000 Coenzyme M + Methyl-Co(III) corrinoid protein  2-(Methylthio)ethanesulfonate + Co(I) corrinoid protein
    2.1.1.254
      R05520 S-Adenosyl-L-methionine + Erythromycin C  S-Adenosyl-L-homocysteine + Erythromycin
      R05532 S-Adenosyl-L-methionine + Erythromycin D  S-Adenosyl-L-homocysteine + Erythromycin B
    2.1.1.255
      R09940 S-Adenosyl-L-methionine + Geranyl diphosphate  S-Adenosyl-L-homocysteine + (E)-2-Methylgeranyl diphosphate
    2.1.1.258
      R02289 5-Methyltetrahydrofolate + Co(I) corrinoid protein + H+  Methyl-Co(III) corrinoid protein + Tetrahydrofolate
      R10243 Tetrahydrofolate + Acetyl-CoA  5-Methyltetrahydrofolate + CoA + CO
    2.1.1.261
      R10166 4-(3-Methylbut-2-enyl)-L-tryptophan + S-Adenosyl-L-methionine  4-Dimethylallyl-L-abrine + S-Adenosyl-L-homocysteine
    2.1.1.262
      R10167 S-Adenosyl-L-methionine + Squalene  S-Adenosyl-L-homocysteine + 3-Methyl-1,2-didehydro-2,3-dihydrosqualene
      R10168 S-Adenosyl-L-methionine + 3-Methyl-1,2-didehydro-2,3-dihydrosqualene  S-Adenosyl-L-homocysteine + 3,22-Dimethyl-1,2,23,24-tetradehydro-2,3,22,23-tetrahydrosqualene
      R10169 2 S-Adenosyl-L-methionine + Squalene  2 S-Adenosyl-L-homocysteine + 3,22-Dimethyl-1,2,23,24-tetradehydro-2,3,22,23-tetrahydrosqualene
    2.1.1.263
      R10195 S-Adenosyl-L-methionine + C30 Botryococcene  S-Adenosyl-L-homocysteine + 3-Methyl-1,2-didehydro-2,3-dihydrobotryococcene
      R10196 S-Adenosyl-L-methionine + 3-Methyl-1,2-didehydro-2,3-dihydrobotryococcene  S-Adenosyl-L-homocysteine + 3,20-Dimethyl-1,2,21,22-tetradehydro-2,3,20,21-tetrahydrobotryococcene
      R10197 S-Adenosyl-L-methionine + C30 Botryococcene  S-Adenosyl-L-homocysteine + 20-Methyl-21,22-didehydro-20,21-dihydrobotryococcene
      R10198 S-Adenosyl-L-methionine + 20-Methyl-21,22-didehydro-20,21-dihydrobotryococcene  S-Adenosyl-L-homocysteine + 3,20-Dimethyl-1,2,21,22-tetradehydro-2,3,20,21-tetrahydrobotryococcene
      R10199 2 S-Adenosyl-L-methionine + C30 Botryococcene  2 S-Adenosyl-L-homocysteine + 3,20-Dimethyl-1,2,21,22-tetradehydro-2,3,20,21-tetrahydrobotryococcene
    2.1.1.267
      R06815 Myricetin + S-Adenosyl-L-methionine  Laricitrin + S-Adenosyl-L-homocysteine
      R06816 Laricitrin + S-Adenosyl-L-methionine  Syringetin + S-Adenosyl-L-homocysteine
    2.1.1.269
      R10333 S,S-Dimethyl-beta-propiothetin + Tetrahydrofolate  3-(Methylthio)propanoate + 5-Methyltetrahydrofolate
    2.1.1.270
      R07750 (+)-6a-Hydroxymaackiain + S-Adenosyl-L-methionine  Pisatin + S-Adenosyl-L-homocysteine
    2.1.1.271
      R05810 Cobalt-precorrin 4 + S-Adenosyl-L-methionine  Cobalt-precorrin 5A + S-Adenosyl-L-homocysteine
    2.1.1.272
      R11580 S-Adenosyl-L-methionine + Cobalt-factor III + Reduced acceptor  S-Adenosyl-L-homocysteine + Cobalt-precorrin 4 + Acceptor
    2.1.1.273
      R10447 S-Adenosyl-L-methionine + Benzoate  S-Adenosyl-L-homocysteine + Methyl benzoate
    2.1.1.274
      R10448 S-Adenosyl-L-methionine + Salicylate  S-Adenosyl-L-homocysteine + Methyl salicylate
    2.1.1.275
      R10449 S-Adenosyl-L-methionine + Gibberellin A9  S-Adenosyl-L-homocysteine + Methyl gibberellin A9
    2.1.1.276
      R10450 S-Adenosyl-L-methionine + Gibberellin A4  S-Adenosyl-L-homocysteine + Methyl gibberellin A4
    2.1.1.277
      R10451 S-Adenosyl-L-methionine + Anthranilate  S-Adenosyl-L-homocysteine + O-Methyl anthranilate
    2.1.1.278
      R10452 S-Adenosyl-L-methionine + Indole-3-acetate  S-Adenosyl-L-homocysteine + Methyl (indol-3-yl)acetate
    2.1.1.279
      R07240 S-Adenosyl-L-methionine + Isoeugenol  S-Adenosyl-L-homocysteine + Methylisoeugenol
      R10252 Isochavicol + S-Adenosyl-L-methionine  Anethole + S-Adenosyl-L-homocysteine
    2.1.1.280
      R10430 S-Methyl-L-methionine + L-Selenocysteine  L-Methionine + Se-Methyl-L-selenocysteine
    2.1.1.281
      R10431 S-Adenosyl-L-methionine + Phenylpyruvate  S-Adenosyl-L-homocysteine + (3S)-2-Oxo-3-phenylbutanoate
    2.1.1.282
      R10498 S-Adenosyl-L-methionine + 7-[(3S)-3-Amino-3-carboxypropyl]-4-demethylwyosine in tRNA(Phe)  S-Adenosyl-L-homocysteine + 7-[(3S)-(3-Amino-3-carboxypropyl)]wyosine in tRNA(Phe)
    2.1.1.283
      R10472 S-Adenosyl-L-methionine + Emodin  S-Adenosyl-L-homocysteine + Questin
    2.1.1.284
      R10454 S-Adenosyl-L-methionine + 8-Demethylnovobiocic acid  S-Adenosyl-L-homocysteine + Novobiocic acid
    2.1.1.285
      R06771 Demethyldecarbamoylnovobiocin + S-Adenosyl-L-methionine  Decarbamoylnovobiocin + S-Adenosyl-L-homocysteine
    2.1.1.286
      R10497 S-Adenosyl-L-methionine + Adenine in rRNA  S-Adenosyl-L-homocysteine + N1-Methyladenine in rRNA
    2.1.1.287
      R10497 S-Adenosyl-L-methionine + Adenine in rRNA  S-Adenosyl-L-homocysteine + N1-Methyladenine in rRNA
    2.1.1.288
      R06680 Aklanonate + S-Adenosyl-L-methionine  Methyl aklanonate + S-Adenosyl-L-homocysteine
    2.1.1.289
      R07775 Cobalt-precorrin 7 + S-Adenosyl-L-methionine  Cobalt-precorrin 8 + S-Adenosyl-L-homocysteine
    2.1.1.290
      R10586 7-[(3S)-(3-Amino-3-carboxypropyl)]wyosine in tRNA(Phe) + S-Adenosyl-L-methionine  7-[(3S)-3-Amino-3-(methoxycarbonyl)propyl]wyosine in tRNA(Phe) + S-Adenosyl-L-homocysteine
    2.1.1.291
      R10605 (S)-Reticuline + S-Adenosyl-L-methionine  (S)-Laudanine + S-Adenosyl-L-homocysteine
      R10606 (R)-Reticuline + S-Adenosyl-L-methionine  (-)-Laudanidine + S-Adenosyl-L-homocysteine
      R08787 (S)-Reticuline + S-Adenosyl-L-methionine  Laudanine + S-Adenosyl-L-homocysteine
      R08788 (R)-Reticuline + S-Adenosyl-L-methionine  Laudanine + S-Adenosyl-L-homocysteine
    2.1.1.292
      R06693 Carminomycin + S-Adenosyl-L-methionine  Daunorubicin + S-Adenosyl-L-homocysteine
      R06687 13-Deoxycarminomycin + S-Adenosyl-L-methionine  13-Deoxydaunorubicin + S-Adenosyl-L-homocysteine
    2.1.1.293
      R10588 S-Adenosyl-L-methionine + 6-Hydroxytryprostatin B  S-Adenosyl-L-homocysteine + Tryprostatin A
    2.1.1.294
      R10658 S-Adenosyl-L-methionine + 3-O-Phospho-alpha-D-Man-(1->2)-alpha-D-Man-(1->2)-[alpha-D-Man-(1->3)-alpha-D-Man-(1->3)-alpha-D-Man-(1->2)-alpha-D-Man-(1->2)]n-alpha-D-Man-(1->3)-alpha-D-Man-(1->3)-alpha-D-Man-(1->3)-alpha-D-GlcNAc-diphospho-ditrans,octacis-undecaprenol  S-Adenosyl-L-homocysteine + 3-O-Methylphospho-alpha-D-Man-(1->2)-alpha-D-Man-(1->2)-[alpha-D-Man-(1->3)-alpha-D-Man-(1->3)-alpha-D-Man-(1->2)-alpha-D-Man-(1->2)]n-alpha-D-Man-(1->3)-alpha-D-Man-(1->3)-alpha-D-Man-(1->3)-alpha-D-GlcNAc-diphospho-ditrans,octacis-undecaprenol
    2.1.1.295
      R07501 2-Methyl-6-phytylquinol + S-Adenosyl-L-methionine  2,3-Dimethyl-5-phytylquinol + S-Adenosyl-L-homocysteine
      R10709 S-Adenosyl-L-methionine + 2-Methyl-6-solanyl-1,4-benzoquinol  S-Adenosyl-L-homocysteine + Plastoquinol-9
      R10710 S-Adenosyl-L-methionine + 6-Geranylgeranyl-2-methylbenzene-1,4-diol  S-Adenosyl-L-homocysteine + 6-Geranylgeranyl-2,3-dimethylbenzene-1,4-diol
    2.1.1.296
      R10812 S-Adenosyl-L-methionine + m7G(5')pppRm-mRNA  S-Adenosyl-L-homocysteine + 5'-(N7-Methyl 5'-triphosphoguanosine)-(2'-O-methyl-purine-ribonucleotide)-(2'-O-methyl-ribonucleotide)-[mRNA]
    2.1.1.297
      R10806 Protein glutamine + S-Adenosyl-L-methionine  Protein N5-methyl-L-glutamine + S-Adenosyl-L-homocysteine
    2.1.1.298
      R10806 Protein glutamine + S-Adenosyl-L-methionine  Protein N5-methyl-L-glutamine + S-Adenosyl-L-homocysteine
    2.1.1.300
      R10680 S-Adenosyl-L-methionine + (+/-)-Pavine  S-Adenosyl-L-homocysteine + N-Methylpavine
    2.1.1.302
      R10962 S-Adenosyl-L-methionine + 3-Hydroxy-5-methyl-1-naphthoate  S-Adenosyl-L-homocysteine + 3-Methoxy-5-methyl-1-naphthoate
    2.1.1.303
      R10963 S-Adenosyl-L-methionine + 2,7-Dihydroxy-5-methyl-1-naphthoate  S-Adenosyl-L-homocysteine + 2-Hydroxy-7-methoxy-5-methyl-1-naphthoate
    2.1.1.304
      R10964 S-Adenosyl-L-methionine + L-Tyrosine  S-Adenosyl-L-homocysteine + 3-Methyl-L-tyrosine
    2.1.1.305
      R10956 S-Adenosyl-L-methionine + 8-Demethyl-8-alpha-L-rhamnosyltetracenomycin C  S-Adenosyl-L-homocysteine + 8-Demethyl-8-(2-O-methyl-alpha-L-rhamnosyl)tetracenomycin C
    2.1.1.306
      R10957 S-Adenosyl-L-methionine + 8-Demethyl-8-(2-O-methyl-alpha-L-rhamnosyl)tetracenomycin C  S-Adenosyl-L-homocysteine + 8-Demethyl-8-(2,3-di-O-methyl-alpha-L-rhamnosyl)tetracenomycin C
    2.1.1.307
      R10958 S-Adenosyl-L-methionine + 8-Demethyl-8-(2,3-di-O-methyl-alpha-L-rhamnosyl)tetracenomycin C  S-Adenosyl-L-homocysteine + 8-Demethyl-8-(2,3,4-tri-O-methyl-alpha-L-rhamnosyl)tetracenomycin C
    2.1.1.308
      R12497 2 S-Adenosyl-L-methionine + Cytidine 5'-{[hydroxy(2-hydroxyethyl)phosphonoyl]phosphate} + Reduced acceptor  S-Adenosyl-L-homocysteine + 5'-Deoxyadenosine + L-Methionine + Cytidine 5'-({hydroxy[(S)-2-hydroxypropyl]phosphonoyl}phosphate) + Acceptor
      R13182 S-Adenosyl-L-methionine + Cob(I)alamin  S-Adenosyl-L-homocysteine + Methylcobalamin
      R13183 Vitamin B12 + Reduced acceptor  Cob(I)alamin + Acceptor
      R13410 Methylcobalamin + Cytidine 5'-{[hydroxy(2-hydroxyethyl)phosphonoyl]phosphate} + S-Adenosyl-L-methionine  Vitamin B12 + Cytidine 5'-({hydroxy[(S)-2-hydroxypropyl]phosphonoyl}phosphate) + 5'-Deoxyadenosine + L-Methionine
    2.1.1.314
      R11165 4 S-Adenosyl-L-methionine + Peptide 2-(3-carboxy-3-aminopropyl)-L-histidine  4 S-Adenosyl-L-homocysteine + Peptide diphthine methyl ester
    2.1.1.315
      R06998 S-Adenosyl-L-methionine + 27-O-Demethylrifamycin SV  S-Adenosyl-L-homocysteine + Rifamycin
    2.1.1.316
      R11191 S-Adenosyl-L-methionine + 7-Demethylmitomycin A  S-Adenosyl-L-homocysteine + Mitomycin A
      R11192 S-Adenosyl-L-methionine + 7-Demethylmitomycin B  S-Adenosyl-L-homocysteine + Mitomycin B
    2.1.1.317
      R11193 S-Adenosyl-L-methionine + (4E,8E)-Sphinga-4,8-dienine ceramide  S-Adenosyl-L-homocysteine + 9-Methyl-(4E,8E)-sphinga-4,8-dienine ceramide
    2.1.1.319
      R11216 S-Adenosyl-L-methionine + Protein-L-arginine  S-Adenosyl-L-homocysteine + Protein N(omega)-methyl-L-arginine
      R11217 S-Adenosyl-L-methionine + Protein N(omega)-methyl-L-arginine  S-Adenosyl-L-homocysteine + Protein N(omega),N(omega)-dimethyl-L-arginine
      R11219 2 S-Adenosyl-L-methionine + Protein-L-arginine  2 S-Adenosyl-L-homocysteine + Protein N(omega),N(omega)-dimethyl-L-arginine
    2.1.1.320
      R11216 S-Adenosyl-L-methionine + Protein-L-arginine  S-Adenosyl-L-homocysteine + Protein N(omega)-methyl-L-arginine
      R11218 S-Adenosyl-L-methionine + Protein N(omega)-methyl-L-arginine  S-Adenosyl-L-homocysteine + Protein N(omega),N(omega)'-dimethyl-L-arginine
      R11220 2 S-Adenosyl-L-methionine + Protein-L-arginine  2 S-Adenosyl-L-homocysteine + Protein N(omega),N(omega)'-dimethyl-L-arginine
    2.1.1.321
      R11216 S-Adenosyl-L-methionine + Protein-L-arginine  S-Adenosyl-L-homocysteine + Protein N(omega)-methyl-L-arginine
    2.1.1.322
      R11221 S-Adenosyl-L-methionine + Protein-L-arginine  S-Adenosyl-L-homocysteine + Protein N5-methyl-L-arginine
    2.1.1.323
      R11230 S-Adenosyl-L-methionine + Pluviatolide  S-Adenosyl-L-homocysteine + Bursehernin
    2.1.1.324
      R08932 dTDP-4-amino-2,3,4,6-tetradeoxy-D-glucose + 2 S-Adenosyl-L-methionine  dTDP-D-forosamine + 2 S-Adenosyl-L-homocysteine
      R11452 S-Adenosyl-L-methionine + dTDP-4-amino-2,3,4,6-tetradeoxy-D-glucose  S-Adenosyl-L-homocysteine + dTDP-4-(methylamino)-2,3,4,6-tetradeoxy-D-glucose
      R11453 S-Adenosyl-L-methionine + dTDP-4-(methylamino)-2,3,4,6-tetradeoxy-D-glucose  S-Adenosyl-L-homocysteine + dTDP-D-forosamine
    2.1.1.325
      R08147 Farnesoic acid + S-Adenosyl-L-methionine  Methyl farnesoate + S-Adenosyl-L-homocysteine
      R08151 Juvenile hormone III acid + S-Adenosyl-L-methionine  Juvenile hormone III + S-Adenosyl-L-homocysteine
    2.1.1.326
      R13182 S-Adenosyl-L-methionine + Cob(I)alamin  S-Adenosyl-L-homocysteine + Methylcobalamin
      R13183 Vitamin B12 + Reduced acceptor  Cob(I)alamin + Acceptor
      R13411 2 S-Adenosyl-L-methionine + N-Acetyldemethylphosphinothricin + Reduced acceptor  S-Adenosyl-L-homocysteine + 5'-Deoxyadenosine + L-Methionine + N-Acetylphosphinothricin + Acceptor
      R13412 Methylcobalamin + N-Acetyldemethylphosphinothricin + S-Adenosyl-L-methionine  Vitamin B12 + N-Acetylphosphinothricin + 5'-Deoxyadenosine + L-Methionine
      R08873 N-Acetyldemethylphosphinothricin + Methylcobalamin + S-Adenosyl-L-methionine + H+ + e-  N-Acetylphosphinothricin + Cob(II)alamin + 5'-Deoxyadenosine + L-Methionine
      R08875 N-Acetyldemethylphosphinothricin tripeptide + Methylcobalamin + S-Adenosyl-L-methionine + H+ + e-  N-Acetylbialaphos + Cob(II)alamin + 5'-Deoxyadenosine + L-Methionine
      R13413 2 S-Adenosyl-L-methionine + N-Acetyldemethylphosphinothricin tripeptide + Reduced acceptor  S-Adenosyl-L-homocysteine + 5'-Deoxyadenosine + L-Methionine + N-Acetylbialaphos + Acceptor
    2.1.1.327

This hierarchy is Enzymatic Reactions.
KEGG BRITE hierarchy br08201
